# Condensin I complex
Organism: Caenorhabditis elegans
Complex Portal accession: CPX-1271

Involved in chromosome segregation, both in meiosis and mitosis. Binds to autosomes of both sexes to promote chromosome segregation. Initially located in cytoplasm and associates with chromosomes after nuclear breakdown. Assembles in alternating pattern with Condensin II complex (CPX-1272) along metaphase chromosomes with fully resolved sister chromatids. Specifically, the complex is required for conversion of interphase chromatin into mitotic-like condense chromosomes. During meiosis, localizes to the region between paired homologs at meiosis I and between sister chromatids at meiosis II. In addition, the complex probably introduces positive supercoils into relaxed DNA in the presence of type I topoisomerases and converts nicked DNA into positive knotted forms in the presence of type II topoisomerases

Gene Ontology: meiotic chromosome segregation (GO:0045132); mitotic sister chromatid segregation (GO:0000070); condensin complex (GO:0000796)

Components:
1. capg-1 (Condensin complex subunit capg-1, UniProt G5EFJ4)
2. dpy-26 (Condensin complex subunit dpy-26, UniProt G5EGE9)
3. mix-1 (Mitotic chromosome and X-chromosome-associated protein mix-1, UniProt Q09591)
4. smc-4 (Structural maintenance of chromosomes protein 4, UniProt Q20060)
5. dpy-28 (Condensin complex subunit 1, UniProt Q9U2M1)

Evidence: physical interaction evidence used in manual assertion (ECO:0000353); intact:EBI-16425837
References: PMID 19119011, PMID 28301465